Organism: Homo sapiens
Source: PhosphoSitePlus regulatory sites

Modified sites with a known effect (3):
- Y673 phosphorylation: VLADVLGySHLSLED | function: phosphorylation | process: carcinogenesis, induced; cell motility, induced; cell growth, induced; transcription, induced | PMID 34247190
- Y695 phosphorylation: KESEKVSyVIKKLKE | process: carcinogenesis, induced; cell motility, induced; cell growth, induced; transcription, induced | PMID 34247190
- Y793 phosphorylation: KPAYDFLyTWSAHYG | function: phosphorylation | process: carcinogenesis, induced; cell motility, induced; cell growth, induced; transcription, induced | PMID 34247190

Protein: MACC1 (MET transcriptional regulator MACC1)
UniProt: Q6ZN28
